Current Advances in the Biosynthesis, Metabolism, and Transcriptional Regulation of Alpha-Tomatine in Tomato
Current Advances in the Biosynthesis, Metabolism, and Transcriptional Regulation of α-Tomatine in Tomato. Yuanyuan Liu, et al. Plants (Basel). 2023 Sep;12(18):3289. PMC10534454, F3

Putative metabolic pathway from α-tomatine to esculeoside A. The black solid arrows indicate the single reaction step characterized previously. The names of genes (enzymes) are depicted in red, and the enzymatic reactions are depicted in blue.
